CellML model, repository biosimulations/biosimulations-physiome: Guyton Model: Electrolytes

Publication: PMID 4334846

This CellML model has not been validated. The equations in this file may contain errors and the output from the model may not conform to the results from the MODSIM program. Due to the differences between procedural code (in this case C-code) and declarative languages (CellML), some aspects of the original model were not able to be encapsulated by the CellML model (such as the damping of variables). Work is underway to fix these omissions and validate the CellML model. We also anticipate that many of these problems will be fixed when the CellML 1.0 models are combined in a CellML 1.1 format.
Arthur Guyton (1919-2003) was an American physiologist who became famous for his 1950s experiments in which he studied the physiology of cardiac output and its relationship with the peripheral circulation. The results of these experiments challenged the conventional wisdom that it was the heart itself that controlled cardiac output. Instead Guyton demonstrated that it was the need of the body tissues for oxygen which was the real regulator of cardiac output. The "Guyton Curves" describe the relationship between right atrial pressures and cardiac output, and they form a foundation for understanding the physiology of circulation.
The Guyton model of fluid, electrolyte, and circulatory regulation is an extensive mathematical model of human circulatory physiology, capable of simulating a variety of experimental conditions, and contains a number of linked subsystems relating to circulation and its neuroendocrine control.
This is a CellML translation of the Guyton model of the regulation of the circulatory system. The complete model consists of separate modules each of which characterise a separate physiological subsystems. The Circulation Dynamics is the primary system, to which other modules/blocks are connected. The other modules characterise the dynamics of the kidney, electrolytes and cell water, thirst and drinking, hormone regulation, autonomic regulation, cardiovascular system etc, and these feedback on the central circulation model. The CellML code in these modules is based on the C code from the programme C-MODSIM created by Dr Jean-Pierre Montani.
This particular CellML model describes the extracellular and intracellular fluid electrolytes and volumes.
There are several publications referring to the Guyton model. One of these papers is cited below:
Circulation: Overall Regulation, A.C. Guyton, T.G. Coleman, and H.J. Granger, 1972, Annual Review of Physiology , 34, 13-44. PubMed ID: 4334846

Component electrolytes
  values: AMK = 1.037, TVD = 0.000980838 L per minute, NOD = 0.0959449 monovalent mEq per minute, STH = 0.977181, KOD = 0.0804374 monovalent mEq per minute, VUD = 0.000989 L per minute
Component extracellular_Na_concentration
  values: NAE = 2109.91 monovalent mEq
  NED = NID * STH - NOD + TRPL * 142
  d(NAE)/dtime = NED
  CNA = NAE / VEC
Component aldosterone_effect_on_cellular_K_distribution
  AMK1 = (AMK - 1) * ALCLK + 1
Component extracellular_K_concentration
  values: KTOT = 3622.54 monovalent mEq
  KTOTD = KID - KOD
  d(KTOT)/dtime = KTOTD
  KE = (KTOT - 3000) / (AMK1 * 9.3333)
  CKE = KE / VEC
Component intracellular_K_concentration
  KI = KTOT - KE
  CKI = KI / VIC
Component intracellular_fluid_volume
  values: VIC = 25.0404 litre
  CCD = CKI - CNA
  VID = CCD * VIDML
  d(VIC)/dtime = VID
Component total_body_water
  values: VTW = 39.8952 litre
  d(VTW)/dtime = TVD - VUD
Component extracellular_fluid_volume
  VEC = VTW - VIC
Component parameter_values
  values: TRPL = 0 L per minute, NID = 0.1 monovalent mEq per minute, ALCLK = 0.3, KID = 0.08 monovalent mEq per minute, VIDML = 0.01 litre2 per monovalent mEq per minute